Pramoxine
KEGG compound C07892
Also called: Pramocaine

Properties:
* Formula: C17H27NO3
* Exact mass: 293.1991
* Mol weight: 293.40

Comment:
* Same as: D08407

Cross-references:
* CAS: 140-65-8
* PubChem: 10094
* PDB-CCD: PX9[PDBj]
* NIKKAJI: J5.793B
